L-cysteine biosynthesis IX (Trichomonas vaginalis) (MetaCyc pathway; reactions matched in BKMS-react)

1. 3-phospho-D-glycerate + NAD+ = 3-phosphooxypyruvate + NADH + H+
   enzyme: phosphoglycerate dehydrogenase (EC 1.1.1.95) [Homo sapiens PHGDH; Mus musculus Phgdh; Saccharomyces cerevisiae S288C SER33, SER3; Escherichia coli K-12 serA; Arabidopsis thaliana PGDH1, PGDH2, PGDH3; Bacillus subtilis subsp. subtilis str. 168 serA]
   note: natural substrates
   ids: KEGG R01513; MetaCyc PGLYCDEHYDROG-RXN; SABIO-RK 1684,8970; BRENDA BR29351,BS188712
2. O-phospho-L-serine + 2-oxoglutarate = 3-phosphooxypyruvate + L-glutamate
   enzyme: phosphoserine transaminase (EC 2.6.1.52) [Homo sapiens PSAT1; Mus musculus Psat1; Saccharomyces cerevisiae S288C SER1; Escherichia coli K-12 serC; Arabidopsis thaliana PSAT1, PSAT2; Bacillus subtilis subsp. subtilis str. 168 serC]
   note: natural substrates
   ids: KEGG R04173; MetaCyc PSERTRANSAM-RXN; SABIO-RK 3893; BRENDA BR47699
3. O-phospho-L-serine + hydrogen sulfide = L-cysteine + phosphate
   enzyme: cysteine synthase (EC 2.5.1.47) [Saccharomyces cerevisiae S288C MET17, MCY1, HSU1; Escherichia coli K-12 cysK, cysM; Arabidopsis thaliana DES1, CYSC1, CYSD1, CYSD2, OASA1, OASC, OASB; Bacillus subtilis subsp. subtilis str. 168 cysK, ytkP]; O-phosphoserine sulfhydrylase (EC 2.5.1.65)
   note: natural substrates
   ids: KEGG R07274; MetaCyc 2.5.1.65-RXN; SABIO-RK 7293; BRENDA BR48518
Gene names in square brackets are Swiss-Prot proteins with that EC number.